# N-acetylneuraminate lyase (gene NANA, UniProt Q4L9T4, HMDBP14197); also called NAL, Neu5Ac lyase, N-acetylneuraminate pyruvate-lyase, N-acetylneuraminic acid aldolase, Sialate lyase, Sialic acid aldolase, Sialic acid lyase

Organism: Staphylococcus haemolyticus JCSC1435
EC: 4.1.3.3
Specific function: Catalyzes the reversible aldol cleavage of N-acetylneuraminic acid (sialic acid; Neu5Ac) to form pyruvate and N-acetylmannosamine (ManNAc) via a Schiff base intermediate.
Domains: DHDPS (PF00701)

## Reactions
reaction R01811 (experimental data)

## Associated metabolites
Schiff base

## Pathways
Amino sugar and nucleotide sugar metabolism (map00520); N-acetylneuraminate degradation

## Gene Ontology
Biological process: N-acetylneuraminate catabolic process; carbohydrate metabolic process
Cellular component: cytoplasm
Molecular function: N-acetylneuraminate lyase activity

## References
PMID 16237012